Reaction: (2E,4Z,7Z,10Z,13Z,16Z,19Z)-docosaheptaenoyl-CoA (MNXM1092804) + NADPH (MNXM738702) = (3E,7Z,10Z,13Z,16Z,19Z)-docosahexaenoyl-CoA (MNXM1092806) + NADP(+) (MNXM5)
Not balanced or not checked.
Compounds:
- (2E,4Z,7Z,10Z,13Z,16Z,19Z)-docosaheptaenoyl-CoA (MNXM1092804; biggM:dcos24710131619coa)
- NADPH (MNXM738702; chebi:57783), C21H26N7O17P3, charge -4, SMILES NC(=O)C1=CN([C@@H]2O[C@H](COP(=O)([O-])OP(=O)([O-])OC[C@H]3O[C@@H](N4C=NC5=C4N=CN=C5N)[C@H](OP(=O)([O-])[O-])[C@@H]3O)[C@@H](O)[C@H]2O)C=CC1
- (3E,7Z,10Z,13Z,16Z,19Z)-docosahexaenoyl-CoA (MNXM1092806; biggM:dcos3710131619coa)
- NADP(+) (MNXM5; chebi:58349), C21H25N7O17P3, charge -3, SMILES NC(=O)C1=CC=C[N+]([C@@H]2O[C@H](COP(=O)([O-])OP(=O)([O-])OC[C@H]3O[C@@H](N4C=NC5=C4N=CN=C5N)[C@H](OP(=O)([O-])[O-])[C@@H]3O)[C@@H](O)[C@H]2O)=C1

The same reaction in each source database:
- BiGG: Nicotinamide adenine dinucleotide phosphate + (3E,7Z,10Z,13Z,16Z,19Z)-docosahexaenoyl-CoA = H+ + Nicotinamide adenine dinucleotide phosphate - reduced + (2E,4Z,7Z,10Z,13Z,16Z,19Z)-docosaheptaenoyl-CoA

Names: 2,4-dienoyl-CoA reductase (NADPH) (22:7(2E,4Z,7Z,10Z,13Z,16Z,19Z))

Source identifiers: BiGG DECOAR227_2E4Z7Z10Z13Z16Z19Z_x
MetaNetX MNXR155715
